Coq7, demethyl-Q 7 (Mus musculus)
=================================

Lipid-related gene in the LIPID MAPS Proteome Database (LMP000820). Gene ID 12850. UniProt P97478.

Synonyms: clk-1
Alternate names: ubiquinone biosynthesis protein COQ7 homolog; timing protein clk-1 homolog; coenzyme Q biosynthesis protein 7 homolog
Map Location: 7 F2 7 63.44 cM
Cofactor: Name=Fe cation; Xref=ChEBI:CHEBI:24875; Evidence={ECO:0000250}; Note=Binds 2 iron ions per subunit. {ECO:0000250};
Disruption Phenotype: Mice lacking Coq7 start to die after E8. Heterozygous mutant reveal that the reduction of Coq7 levels in these animals profoundly alters their mitochondrial function despite the fact that ubiquinone production is unaffected. The mitochondria of young mutants heterozygous are dysfunctional, exhibiting reduced energy metabolism and a substantial increase in oxidative stress. {ECO:0000269 PubMed:19478076}.
Function: Involved in lifespan determination in ubiquinone- independent manner. Involved in ubiquinone biosynthesis. Potential central metabolic regulator. {ECO:0000269 PubMed:19478076}.
Pathway: Cofactor biosynthesis; ubiquinone biosynthesis.
Similarity: Belongs to the COQ7 family. {ECO:0000305}.
Subcellular Location: Mitochondrion inner membrane {ECO:0000269 PubMed:11387338}; Peripheral membrane protein {ECO:0000269 PubMed:11387338}; Matrix side {ECO:0000269 PubMed:11387338}. Note=Synthesized as a preprotein that is imported into the mitochondrial matrix, where the sequence is cleaved off and the mature protein becomes loosely associated with the inner membrane.
Subunit: Interacts with ADCK4 and COQ6. {ECO:0000250}.
Tissue Specificity: Highly expressed in tissues with high energy demand such as heart, muscle, liver, and kidney. {ECO:0000269 PubMed:11511092}.
KEGG pathways: Metabolic pathways; Ubiquinone and other terpenoid-quinone biosynthesis
Reactome pathways: Ubiquinol biosynthesis
GO function: metal ion binding (IEA)
GO process: age-dependent response to oxidative stress (IMP); cellular response to oxidative stress (IMP); determination of adult lifespan (IMP); in utero embryonic development (IMP); mitochondrial ATP synthesis coupled electron transport (IMP); mitochondrion morphogenesis (IMP); neural tube formation (IMP); neurogenesis (IMP); respiratory electron transport chain (IMP); response to oxidative stress (IMP); ubiquinone biosynthetic process (IMP)
GO component: mitochondrial inner membrane (IEA); mitochondrion (IDA); nucleus (IEA)
Domains: Ferritin-like superfamily; Ferritin-related; Ubiquinone biosynthesis protein Coq7